One subsystem of Genome-scale metabolic model of Staphylococcus epidermidis ATCC 12228 (BioModels MODEL2012220002), a genome-scale metabolic model of Staphylococcus epidermidis ATCC 12228: 14 reactions and 13 genes.

- Cys-Gly + H2O -> L-Cysteine + Glycine in the cytosol. Alanyl aminopeptidase (cys-gly) (EC 3.4.11.1, 3.4.11.2, 3.4.11.23, 3.4.13.-, 3.4.13.18), encoded by NP_764191.1 or NP_764748.1 or NP_764860.1.
- L-Cysteine -> L-Alanine + Sulfur in the cytosol. Cysteine desulfurase, encoded by NP_764860.1.
- L-Cysteine + IscS sulfur acceptor protein -> L-Alanine + IscS with bound sulfur in the cytosol. ISC Cysteine desulfuration, encoded by NP_764860.1.
- [2Fe-1S] desulfurated iron-sulfur cluster + IscS with bound sulfur + IscU scaffold protein -> IscS sulfur acceptor protein + IscU with bound [2Fe-2S] cluster in the cytosol. ISC [2Fe-2S] regeneration, encoded by NP_764860.1 or (NP_764164.1 and NP_764860.1).
- FADH2 + 2 Fe2+ + 2 IscS with bound sulfur + IscU with bound [2Fe-2S] cluster -> FAD + 4 H+ + 2 IscS sulfur acceptor protein + IscU with two bound [2Fe-2S] clusters in the cytosol. ISC [2Fe-2S] Synthesis II, encoded by NP_764860.1 or (NP_764164.1 and NP_764860.1).
- FADH2 + IscU with two bound [2Fe-2S] clusters -> FAD + IscU with bound [4Fe-4S] cluster in the cytosol. ISC [4Fe-4S] Reduction, encoded by NP_764164.1 or NP_764860.1.
- IscU with bound [4Fe-4S] cluster -> [4Fe-4S] iron-sulfur cluster + IscU scaffold protein in the cytosol. ISC [4Fe-4S] Transfer, encoded by NP_764860.1 or (NP_764164.1 and NP_764189.1).
- IscU with bound [2Fe-2S] cluster -> [2Fe-2S] iron-sulfur cluster + IscU scaffold protein in the cytosol. ISC [2Fe-2S] Transfer, encoded by NP_764860.1 or (NP_764164.1 and NP_764189.1).
- IscS with bound sulfur + MoaD Protein with bound AMP + NADH -> AMP + IscS sulfur acceptor protein + MoaD Protein with thiocarboxylate + NAD+ in the cytosol. MoaD sulfuration (nadh, assumed), encoded by NP_764860.1.
- Cyclic pyranopterin monophosphate + Cu2+ + 2 MoaD Protein with thiocarboxylate -> 4 H+ + 2 MoaD Protein with carboxylate + Molybdopterin in the cytosol. Molybdopterin synthase, encoded by NP_765399.1.
- ATP + H+ + MoaD Protein with carboxylate -> MoaD Protein with bound AMP + Diphosphate in the cytosol. Molybdopterin synthase sulfurylase, encoded by NP_764865.1 or NP_765616.1.
- ATP + H+ + Molybdopterin -> Adenylated molybdopterin + Diphosphate in the cytosol. Molybdopterin adenylyltransferase (EC 2.7.7.75), encoded by NP_765403.1.
- ATP + Dehydroglycine + 1-deoxy-D-xylulose 5-phosphate + IscS with bound sulfur + NADPH -> 4-Methyl-5-(2-phosphoethyl)-thiazole + AMP + CO2 + 2 H2O + IscS sulfur acceptor protein + NADP+ + Diphosphate in the cytosol. Thiazole phosphate synthesis, encoded by NP_764860.1 or (NP_764860.1 and NP_764865.1) or (NP_764860.1 and NP_765404.1) or (NP_764860.1 and NP_765614.1) or (NP_764860.1 and NP_765404.1 and NP_765614.1).
- GTP + H2O -> Cyclic pyranopterin monophosphate + Diphosphate in the cytosol. Cyclic pyranopterin monophosphate synthase (EC 4.1.99.18), encoded by NP_765396.1 or NP_765402.1 or (NP_765396.1 and NP_765402.1).

Genes: NP_764191.1, NP_764748.1, NP_764860.1, NP_765396.1, NP_765402.1, NP_764164.1, NP_764189.1, NP_765403.1, NP_765399.1, NP_764865.1, NP_765616.1, NP_765404.1, NP_765614.1

Subsystem: sep04122